Published model iRS1563: Glycerophospholipid metabolism
Organism: Zea mays
23 reactions and 28 genes.
The model file names no subsystems; reactions are grouped by the subsystem or pathway that their identifiers have in BiGG, VMH, KEGG or MetaCyc, so a group may be only a fragment of its pathway.

1. sn-Glycero-3-phosphocholine glycerophosphohydrolase
   H2O + sn-glycero-3-Phosphocholine <=> H+ + sn-Glycerol 3-phosphate + Choline  (cytoplasm)
   Genes: LOC100193331 [GRMZM2G103773] or LOC100193331 [GRMZM2G103773]

2. sn-Glycerol-3-phosphate:oxygen 2-oxidoreductase
   2 Oxygen + sn-Glycerol 3-phosphate <=> H2O2 + Glycerone phosphate  (cytoplasm)
   Genes: LOC103647433 [GRMZM2G159125] and LOC100501678 [GRMZM2G133943] and LOC103630236 [GRMZM2G066485] and LOC100280155 [GRMZM2G061969] and LOC100501678 [GRMZM2G133943] and LOC100501678 [GRMZM2G133943] and LOC100280155 [GRMZM2G061969]

3. sn-Glycerol-3-phosphate:(acceptor) 2-oxidoreductase
   FAD + sn-Glycerol 3-phosphate <=> Glycerone phosphate + FADH2  (cytoplasm)
   Genes: LOC100273126 [GRMZM2G020446] or LOC100273126 [GRMZM2G020446]

4. sn-Glycero-3-phosphoethanolamine glycerophosphohydrolase
   H2O + sn-glycero-3-Phosphoethanolamine <=> H+ + sn-Glycerol 3-phosphate + Ethanolamine  (cytoplasm)
   Genes: LOC100272556 [GRMZM2G130375] or GRMZM2G032496

5. CDP-diacylglycerol:sn-glycerol-3-phosphate 3-phosphatidyltransferase
   sn-Glycerol 3-phosphate + CDP-diacylglycerol => CMP + Phosphatidylglycerophosphate  (cytoplasm)
   Genes: GRMZM2G127562

6. Phosphatidylglycerol cholinephosphohydrolase
   H2O + Phosphatidylglycerol <=> sn-Glycerol 3-phosphate + 1,2-Diacyl-sn-glycerol  (cytoplasm)

7. Acyl-CoA:sn-glycerol-3-phosphate 2-O-acyltransferase
   Acyl-CoA + sn-Glycerol 3-phosphate => CoA + 2-Acyl-sn-glycerol 3-phosphate  (cytoplasm)
   Genes: LOC100282861 [GRMZM2G043887] or aos2 [GRMZM2G002178]

8. Phosphatidylcholine cholinephosphohydrolase
   H2O + Phosphatidylcholine <=> H+ + Choline phosphate + 1,2-Diacyl-sn-glycerol  (cytoplasm)
   Genes: LOC541913 [GRMZM2G071021]

9. ATP:choline phosphotransferase
   ATP + Choline <=> ADP + 2 H+ + Choline phosphate  (cytoplasm)
   Genes: LOC100285945 [GRMZM2G132903]

10. S-Adenosyl-L-methionine:phosphodimethylethanolamine N-methyltransferase
   S-Adenosyl-L-methionine + Phosphodimethylethanolamine <=> S-Adenosyl-L-homocysteine + Choline phosphate  (cytoplasm)
   Genes: GRMZM2G042269

11. CDP-choline:1,2-diacyl-sn-glycerol cholinephosphotransferase
   CDP-choline + 1,2-Diacyl-sn-glycerol <=> CMP + H+ + Phosphatidylcholine  (cytoplasm)
   Genes: LOC100193894 [GRMZM2G397055] or LOC100193894 [GRMZM2G397055] or LOC100193894 [GRMZM2G397055] or GRMZM2G379044

12. Phosphatidylcholine phosphatidohydrolase
   H2O + Phosphatidylcholine => H+ + Choline + Phosphatidate  (cytoplasm)
   Genes: LOC100216767 [GRMZM2G306732]

13. CTP:phosphatidate cytidyltransferase
   CTP + H+ + Phosphatidate => Diphosphate + CDP-diacylglycerol  (cytoplasm)
   Genes: LOC541913 [GRMZM2G071021]

14. Acyl-CoA:1-acyl-sn-glycero-3-phosphocholine O-acyltransferase
   Acyl-CoA + 1-Acyl-sn-glycero-3-phosphocholine <=> CoA + Phosphatidylcholine  (cytoplasm)
   Genes: LOC103646265 [GRMZM2G075145]

15. CDPethanolamine:1,2-diacylglycerol ethanolaminephosphotransferase
   CDP-ethanolamine + 1,2-Diacyl-sn-glycerol => CMP + H+ + Phosphatidylethanolamine  (cytoplasm)

16. Phosphatidylethanolamine phosphatidohydrolase
   H2O + Phosphatidylethanolamine => H+ + Ethanolamine + Phosphatidate  (cytoplasm)
   Genes: GRMZM2G007263

17. ATP:ethanolamine O-phosphotransferase
   ATP + Ethanolamine <=> ADP + 2 H+ + Ethanolamine phosphate  (cytoplasm)

18. CTP:ethanolamine-phosphate cytidylyltransferase
   CTP + H+ + Ethanolamine phosphate => Diphosphate + CDP-ethanolamine  (cytoplasm)
   Genes: LOC542368 [GRMZM2G337113] and LOC542368 [GRMZM2G337113] and LOC100191900 [GRMZM2G051004] and GRMZM2G007263 and LOC100191900 [GRMZM2G051004]

19. rxn07254
   L-Serine + Phosphatidylethanolamine <=> H+ + Ethanolamine + Phosphatidylserine  (cytoplasm)
   Genes: GRMZM2G109472

20. sn-Glycero-3-phosphocholine glycerophosphohydrolase
   H2O + sn-glycero-3-Phosphocholine <=> H+ + sn-Glycerol 3-phosphate + Choline  (plastid)
   Genes: LOC100276821 [GRMZM2G155329] or LOC100276821 [GRMZM2G155329]

21. Acyl-CoA:2-acyl-sn-glycero-3-phosphocholine O-acyltransferase
   Acyl-CoA + 2-Acyl-sn-glycero-3-phosphocholine => CoA + Phosphatidylcholine  (cytoplasm)
   Genes: LOC103651489 [GRMZM2G025854]

22. Phosphatidylglycerophosphate phosphohydrolase
   Orthophosphate + Phosphatidylglycerol => H2O + Phosphatidylglycerophosphate  (cytoplasm)
   Genes: LOC103646858 [GRMZM2G141383]

23. rxn06233
   NADPH + H+ + Acylglycerone phosphate => NADP+ + 1-Acyl-sn-glycerol 3-phosphate  (cytoplasm)
   Genes: LOC100279535 [GRMZM2G129246] and GRMZM2G076145 and LOC100285987 [GRMZM2G076239]

Genes: LOC103647433, LOC100501678, LOC103630236, LOC100280155, LOC100273126, LOC100285945, LOC100193331, LOC100276821, LOC100216767, LOC541913, LOC103646265, LOC103651489, LOC100193894, GRMZM2G379044, LOC100272556, GRMZM2G032496, GRMZM2G127562, LOC103646858, LOC542368, LOC100191900, GRMZM2G007263, LOC100279535, GRMZM2G076145, LOC100285987, GRMZM2G042269, LOC100282861, aos2, GRMZM2G109472